Pathway: methylglyoxal degradation
Organism: Escherichia coli O157:H7

Class: Secondary metabolite metabolism

Sub-pathway: (R)-lactate from methylglyoxal
Step 1 of 2: Lactoylglutathione lyase, gene gloA (Z2669), UniProt P0AC82, EC 4.4.1.5
  (R)-S-lactoylglutathione = methylglyoxal + glutathione [RHEA:19069]
  Cofactors: Ni(2+)
  Function: Catalyzes the conversion of hemimercaptal, formed from methylglyoxal and glutathione, to S-lactoylglutathione.
Step 2 of 2: Hydroxyacylglutathione hydrolase, gene gloB (Z0236), UniProt P0AC85, EC 3.1.2.6
  an S-(2-hydroxyacyl)glutathione + H2O = a 2-hydroxy carboxylate + glutathione + H(+) [RHEA:21864]
  Cofactors: Zn(2+)
  Function: Thiolesterase that catalyzes the hydrolysis of S-D-lactoyl-glutathione to form glutathione and D-lactic acid.
  Evidence for the pathway: by sequence model
